bornyl diphosphate biosynthesis

Source: MetaCyc pathway diagram

Processes:
1. geranyl diphosphate => (+)-bornyl-diphosphate
   catalysed by: (+)-bornyl diphosphate synthase (needs or is activated by Mg2+) (inhibited by diisopropyl fluorophosphate, p-hydroxymercuribenzoate)

Identifier: PWY-5813
